Caption: The enrichment map of glycolysis, the TCA cycle, the GABA shunt, and the urea cycle intermediates in bone marrow-derived macrophages from old mice in response to (A) 16 hr LPS stimulation, (B) “recovery”, and (C) “tolerance” as compared to unstimulated macrophages. The network of metabolite interactions was built based on the BioCyc database and pathway published from Jha et al. The node size is proportional to the significance of metabolite changes compared to the control. The colors of the nodes indicate the log2(fold changes) of metabolite levels of each experimental condition compared to the control with a decrease colored in red and an increase colored in blue. Acetyl-CoA, succinyl-CoA and succinic semialdehyde are not detected and therefore are labelled in grey. The glycolysis pathway is labelled in orange; the TCA cycle is labelled in blue; the GABA shunt is labelled in green; the glutamate-argininosuccinate shunt is labelled in red; the urea cycle is labelled in purple.
Paper: Age-associated metabolic dysregulation in bone marrow-derived macrophages stimulated with lipopolysaccharide. Fan Fei, et al. Sci Rep. 2016;6:22637. PMC4778050, F5
Pathway figure: Age-associated metabolic dysregulation in bone marrow-derived macrophages stimulated with lipopolysaccharide
